# nucleolin
KEGG ortholog K11294
Symbol: NCL, NSR1

## Pathways
Pathogenic Escherichia coli infection (map05130)

## Functional classification
KEGG Orthology (KO) > Brite Hierarchies > Protein families: genetic information processing > Ribosome biogenesis
KEGG Orthology (KO) > Brite Hierarchies > Protein families: genetic information processing > Chromosome and associated proteins
Ribosome biogenesis > Eukaryotic type > 90S particles > Other 90S particles
Chromosome and associated proteins > Eukaryotic type > Nucleosome assembly factors > Histone chaperones > Other Histone chaperones and regulators

## Genes in model organisms
Homo sapiens (human): NUCLEOLIN
Mus musculus (house mouse): Nucleolin
Caenorhabditis elegans (nematode): nucl-1
Saccharomyces cerevisiae (budding yeast): NSR1
Arabidopsis thaliana (thale cress): NUC-L1
Rattus norvegicus (rat): Nucleolin
Danio rerio (zebrafish): nucleolin
Schizosaccharomyces pombe (fission yeast): gar2
Oryza sativa japonica (Japanese rice): 4337032, OsJ_26324

## Cross-references
COG: COG0724

## References
Parada CA and Roeder RG. A novel RNA polymerase II-containing complex potentiates Tat-enhanced HIV-1 transcription. EMBO J 18:3688-701 (1999) doi:10.1093/emboj/18.13.3688
Lee WC et al. The NSR1 gene encodes a protein that specifically binds nuclear localization sequences and has two RNA recognition motifs. J Cell Biol 113:1-12 (1991) PMID:1706724
